Organism: Drosophila melanogaster

Components:
trx (Histone-lysine N-methyltransferase trithorax, UniProt P20659)
ash2 (Set1/Ash2 histone methyltransferase complex subunit ASH2, UniProt Q94545)
wds (Protein will die slowly, UniProt Q9V3J8)
Hcf (Host cell factor, UniProt Q9V4C8)
Dpy-30L1 (Protein dpy-30 homolog, UniProt Q9VKQ9)
Mnn1 (UniProt Q9VM47)
Rbbp5 (Retinoblastoma-binding protein 5 homolog, UniProt Q9VPH8)

EC: 2.1.1.355
Rhea reactions: RHEA:60276
Evidence: biological system reconstruction evidence based on inference from background scientific knowledge used in manual assertion (ECO:0005547)
References: PMID 27257261, PMID 21875999

Complex: Histone-lysine N-methyltransferase TRX complex
Complex Portal accession: CPX-2287
Also called: COMPASS-like complex; Myeloid/Lymphoid Leukemia1/2 complex; Trithorax complex proteins associated with Set1-LIKE; Trx methylase complex; MLL1/2 complex

Histone lysine methyltransferase complex which methylates lysine-4 on the histone H3 tail at important regulatory regions in the genome and thus modulates chromatin structures and DNA accessibility. Distinct H3K4 methylation states resulting in activation of cis-regulatory enhancer elements that control the transcriptional regulation of developmental genes. Plays a role in the early regulation of homeotic genes expressed only in the posterior region of the embryo

Gene Ontology: MLL1/2 complex (GO:0044665); histone methyltransferase activity (H3-K4 specific) (GO:0042800); positive regulation of transcription elongation by RNA polymerase II (GO:0032968)